# rpsB->frr operon

Organism: Bacillus subtilis 168
Source: SubtiWiki

Genes in order:
1. rpsB (BSU_16490): ribosomal protein uS2
2. tsf (BSU_16500): elongation factor Ts
3. pyrH (BSU_16510): uridylate kinase
4. frr (BSU_16520): ribosome recycling factor

Autorepression: rpsB
Negative regulation: stringent response
